L-rhamnose degradation in Escherichia coli O7:K1 (strain IAI39 / ExPEC)

Class: Carbohydrate degradation

Sub-pathway: glycerone phosphate from L-rhamnose
Step 1 of 3: L-rhamnose isomerase, gene rhaA (ECIAI39_3092), UniProt B7NUA3, EC 5.3.1.14
  L-rhamnopyranose = L-rhamnulose [RHEA:23160]
  Cofactors: Mn(2+)
  Location: Cytoplasm
  Function: Catalyzes the interconversion of L-rhamnose and L-rhamnulose.
  Evidence for the pathway: by sequence model
Step 2 of 3: Rhamnulokinase, gene rhaB (ECIAI39_3091), UniProt B7NUA2, EC 2.7.1.5
  L-rhamnulose + ATP = L-rhamnulose 1-phosphate + ADP + H(+) [RHEA:20117]
  Cofactors: Mg(2+)
  Function: Involved in the catabolism of L-rhamnose (6-deoxy-L-mannose). Catalyzes the transfer of the gamma-phosphate group from ATP to the 1-hydroxyl group of L-rhamnulose to yield L-rhamnulose 1-phosphate.
  Evidence for the pathway: by sequence model
Step 3 of 3: Rhamnulose-1-phosphate aldolase, gene rhaD (ECIAI39_3095), UniProt B7NUA6, EC 4.1.2.19
  L-rhamnulose 1-phosphate = (S)-lactaldehyde + dihydroxyacetone phosphate [RHEA:19689]
  Cofactors: Zn(2+)
  Location: Cytoplasm
  Function: Catalyzes the reversible cleavage of L-rhamnulose-1-phosphate to dihydroxyacetone phosphate (DHAP) and L-lactaldehyde.
  Evidence for the pathway: by sequence model
